Reaction class: O1b-O2a:*-C1a:N2b-N2b
KEGG reaction class RC01094 (atom-type changes at the reaction centre, the different atoms and the matched atoms)

## Substrate-product pairs
  (E)-2-Methylpropanal oxime / 2-Methylpropanal O-methyloxime

## Reactions
  S-Adenosyl-L-methionine + (E)-2-Methylpropanal oxime <=> S-Adenosyl-L-homocysteine + 2-Methylpropanal O-methyloxime (R04169)
